Pathway figure: Model representing the interaction of Arabidopsis thaliana plants/Brevipalpus mites/CiLV-C
Paper: Citrus leprosis virus C Infection Results in Hypersensitive-Like Response, Suppression of the JA/ET Plant Defense Pathway and Promotion of the Colonization of Its Mite Vector. Gabriella D. Arena, et al. Front Plant Sci. 2016;7:1757. PMC5122717, F7
Candidate Homo sapiens genes, from OCR of the figure and alias matching: ERF, MYC, AGO2

Caption: Model representing the interaction of Arabidopsis thaliana plants/Brevipalpus mites/CiLV-C. Left and right leaf halves show hallmarks during the plant interaction with non-viruliferous and viruliferous mites, respectively. During the feeding of non-viruliferous mites, saliva and putative mite-encoded effectors are delivered into the mesophyll cells targeted by the mite's stylet. Reactive oxygen species (ROS) burst, localized cell death and SA and JA/ET pathways are triggered. Mite induces the expression of the ERF-branch responsive gene PDF1.2 rather than the MYC-branch responsive gene VSP2, which might restrain plant response against herbivores. In plant infested by CiLV-C viruliferous mites, virions reach mesophyll cells mixed with the salivary flow. CiLV-C multiplies in the initially infected cell and locally moves to the neighboring cells. Mite feeding and the increasing viral loads generate a stronger stimulus which intensifies the ROS production, the number of dead cells around the mite feeding site and the SA-mediated response. Increased activity of the SA pathway likely promotes the inhibition of the JA/ET pathways, leading the downregulation of PDF1.2 and VSP2, which probably improve the mite performance. Both non-viruliferous and viruliferous mite infestations induce expression profile changes in the core genes of the gene silencing mechanism. Enhanced SA signaling activity in viral presence may contribute to higher RDR1 expression. A putative virus suppressor of RNA silencing (VSR) may target and inactivate AGO1, leading to the up-regulation of AGO2, which addresses a second antiviral defense line of the RNA silencing. CiLV-C remains restricted at cells surrounding the inoculation site and chlorosis symptoms develop seven to 10 days after inoculation, probably as a result of a hypersensitive-like response (HR) as consequence of an incompatible interaction.
